MNXR183507: reaction in the MetaNetX namespace

Reaction: S-adenosyl-L-homocysteine + Carbapenem biosynthesis intermediate 4 + H(+) = S-adenosyl-L-methionine + Carbapenem biosynthesis intermediate 3
Mass and charge balanced.
Compounds:
- S-adenosyl-L-homocysteine (MNXM1102167; chebi:57856), C14H20N6O5S, charge 0, SMILES NC1=NC=NC2=C1N=CN2[C@@H]1O[C@H](CSCC[C@H]([NH3+])C(=O)[O-])[C@@H](O)[C@H]1O
- Carbapenem biosynthesis intermediate 4 (MNXM148116; chebi:182768), C11H16N2O3S, charge 0, SMILES C/C=C1\C(=O)N2C1CC(SCCN)C2C(=O)O
- H(+) (MNXM1; mnx:PROTON), H, charge 1, SMILES [H+]
- S-adenosyl-L-methionine (MNXM1363767; chebi:59789), C15H23N6O5S, charge 1, SMILES C[S+](CC[C@H]([NH3+])C(=O)[O-])C[C@H]1O[C@@H](N2C=NC3=C2N=CN=C3N)[C@H](O)[C@@H]1O
- Carbapenem biosynthesis intermediate 3 (MNXM147444; chebi:176936), C10H14N2O3S, charge 0, SMILES C=C1C(=O)N2C1CC(SCCN)C2C(=O)O

The same reaction in each source database:
- ModelSEED rxn40484: S-Adenosyl-L-methionine + C20822 = S-Adenosyl-homocysteine + H+ + C20823
